Uridine Diphosphate Galactose
Salmo salar, Comparative Toxicogenomics Database, MeSH D014531

Effects on cell and tissue processes:
- [Dichlorodiphenyl Dichloroethylene affects cellular carbohydrate metabolic process] which results in decreased abundance of Uridine Diphosphate Galactose, in Hepatocytes, Cells, Cultured (PMID 29148584)
